Target: ARHGAP32
Organism: Homo sapiens
Identifier: A7KAX9
Protein name: Rho GTPase-activating protein 32

Regulation collected from pathway and interaction resources:
- CRK (Adapter molecule crk) activates ARHGAP32 [Adhesome, CA1, Cui2007, HINT, Wang; PMID 12454018, 12819203, 12446789, 35044719]
- RAC1 (Ras-related C3 botulinum toxin substrate 1) inhibits ARHGAP32 [Adhesome, HINT; PMID 12454018, 12531901, 12819203, 12446789]
- NTRK1 (High affinity nerve growth factor receptor) activates ARHGAP32 [CA1, Cui2007, Lit-BM-17, PhosphoPoint, SIGNOR, SignaLink3, Wang; PMID 12446789, 25921289, 23331499]
- RHOA (Transforming protein RhoA) inhibits ARHGAP32 [Adhesome, HINT; PMID 12446789, 12454018, 12857875]
- FYN (Tyrosine-protein kinase Fyn) activates ARHGAP32 [ACSN, Adhesome, HINT, IntAct, Lit-BM-17, PhosphoPoint, Wang; PMID 12788081, 12857875]
- GAB1 (GRB2-associated-binding protein 1) activates ARHGAP32 [Adhesome, SIGNOR, SPIKE, SignaLink3, Wang; PMID 12819203, 23331499]
- GAB2 (GRB2-associated-binding protein 2) activates ARHGAP32 [Lit-BM-17, SIGNOR, SignaLink3; PMID 12819203, 23331499]
- ARHGAP1 (Rho GTPase-activating protein 1) acts on ARHGAP32 [ACSN; PMID 12857875]
- CAMK2A (Calcium/calmodulin-dependent protein kinase type II subunit alpha) inhibits ARHGAP32 [CA1, Cui2007, Wang; PMID 12531901]
- SRC (Proto-oncogene tyrosine-protein kinase Src) activates ARHGAP32 [Adhesome, PhosphoPoint, Wang; PMID 12454018]
- CUX1 (Homeobox protein cut-like 1) represses transcription of ARHGAP32 [Pavlidis2021; PMID 19635798]
- CUX1 (Protein CASP) represses transcription of ARHGAP32 [Pavlidis2021; PMID 19635798]
- hsa-miR-132 targets the mRNA of ARHGAP32 [miRTarBase, miRecords; PMID 18577589, 19850129]
- Binding partners, no direction known: GRB2 [Adhesome, SPIKE; PMID 20936779]; PLCG1 [Adhesome, Wang; PMID 12454018]; SHC1 [CA1, Cui2007, Wang; PMID 12446789]

Intercellular roles and location: intracellular
NetPath pathways: Epidermal growth factor receptor (EGFR)
SignaLink pathways: Receptor tyrosine kinase